# S-adenosyl-L-methionine:vitexin-2''-O-beta-L-rhamnoside 7-O-methyltransferase
KEGG reaction R06824

Equation
Vitexin 2''-O-beta-L-rhamnoside + S-Adenosyl-L-methionine <=> Isoswertisin 2''-rhamnoside + S-Adenosyl-L-homocysteine

Compounds
- S-Adenosyl-L-methionine (C00019, C15H22N6O5S)
- S-Adenosyl-L-homocysteine (C00021, C14H20N6O5S)
- Vitexin 2''-O-beta-L-rhamnoside (C12628, C27H30O14)
- Isoswertisin 2''-rhamnoside (C12629, C28H32O14)

Substrate-product pairs
- S-Adenosyl-L-methionine / S-Adenosyl-L-homocysteine (RC00003)
- Vitexin 2''-O-beta-L-rhamnoside / Isoswertisin 2''-rhamnoside (RC00392)

Pathways
- Flavone and flavonol biosynthesis (map00944)

Enzymes
- vitexin 2''-O-rhamnoside 7-O-methyltransferase (EC 2.1.1.153)

Comment
- vitexin 2''-O-rhamnoside 7-O-methyltransferase

Cross-references
- RHEA: 11435
